Histamine H1 receptor antagonists
KEGG reference pathway map07212
Class: Pathway map

Compounds:
Phenbenzamine hydrochloride (C14410)

References:
Japan Pharmaceutical Association (ed). [Face of Medecine: Structure Activity Relationship] (In Japanese) Yakuji Nippo (1999)
Noguchi S and Hibino S (eds). [Medicinal Chemistry: Bridge Between Biology (3rd ed)] (In Japanese) Hirokawa (2002)
Yamakawa K. et al. [Medicinal Chemistry (5th ed)] (In Japanase) Kodansha Scientific
Tanaka C. and Kato R. (eds). [New pharmacology (revision 5th ed)] (In Japanese) Nankodo
Watanabe T. and Kamisaki Y. [Molecular Targeting Pharmacology 2nd Ed)] (In Japanase) Ishiyaku Publishers
